diCenzo2020 - Sinorhizobium meliloti 1021 genome-scale metabolic model (BioModels MODEL2003240001)

An updated representation of S. meliloti metabolism that was manually-curated and encompasses information from 240 literature sources, which includes transposon-sequencing (Tn-seq) data and Phenotype MicroArray data for wild-type and mutant strains.
Publication: Genome-scale metabolic reconstruction of the symbiosis between a leguminous plant and a nitrogen-fixing bacterium. | George diCenzo, Tesi M, Pfau T, Mengoni A, Fondi M | Nature communications , 5/ 2020 , Volume 11 , Issue 1 , pages: 2574 , PubMed ID: 32444627 | Department of Biology, University of Florence, Sesto Fiorentino, Italy. | The mutualistic association between leguminous plants and endosymbiotic rhizobial bacteria is a paradigmatic example of a symbiosis driven by metabolic exchanges. Here, we report the reconstruction and modelling of a genome-scale metabolic network of Medicago truncatula (plant) nodulated by Sinorhizobium meliloti (bacterium). The reconstructed nodule tissue contains five spatially distinct developmental zones and encompasses the metabolism of both the plant and the bacterium. Flux balance analysis (FBA) suggests that the metabolic costs associated with symbiotic nitrogen fixation are primarily related to supporting nitrogenase activity, and increasing N2-fixation efficiency is associated with diminishing returns in terms of plant growth. Our analyses support that differentiating bacteroids have access to sugars as major carbon sources, ammonium is the main nitrogen export product of N2-fixing bacteria, and N2 fixation depends on proton transfer from the plant cytoplasm to the bacteria through acidification of the peribacteroid space. We expect that our model, called 'Virtual Nodule Environment' (ViNE), will contribute to a better understanding of the functioning of legume nodules, and may guide experimental studies and engineering of symbiotic nitrogen fixation.

Format: SBML (L3V1)

Annotations: hasProperty; Mathematical Modelling Ontology Constraint-based model